Pathway: selenocysteinyl-tRNA(Sec) biosynthesis
Organism: Yersinia pestis bv. Antiqua (strain Nepal516)

Class: Aminoacyl-tRNA biosynthesis

Sub-pathway: L-seryl-tRNA(Sec) from L-serine and tRNA(Sec)
Step 1 of 1: Serine--tRNA ligase, gene serS (YPN_2601), UniProt Q1CGF1, EC 6.1.1.11
  tRNA(Ser) + L-serine + ATP = L-seryl-tRNA(Ser) + AMP + diphosphate + H(+) [RHEA:12292]
  tRNA(Sec) + L-serine + ATP = L-seryl-tRNA(Sec) + AMP + diphosphate + H(+) [RHEA:42580]
  Location: Cytoplasm
  Evidence for the pathway: by sequence model

Sub-pathway: selenocysteinyl-tRNA(Sec) from L-seryl-tRNA(Sec) (bacterial route)
Step 1 of 1: L-seryl-tRNA(Sec) selenium transferase, gene selA (YPN_3701), UniProt Q1CDA2, EC 2.9.1.1
  L-seryl-tRNA(Sec) + selenophosphate + H(+) = L-selenocysteinyl-tRNA(Sec) + phosphate [RHEA:22728]
  Cofactors: pyridoxal 5'-phosphate
  Location: Cytoplasm
  Evidence for the pathway: by sequence model
